Target: ZRANB1
Organism: Homo sapiens
Identifier: Q9UGI0
Protein name: Ubiquitin thioesterase ZRANB1

Regulation collected from pathway and interaction resources:
- AKT1 (RAC-alpha serine/threonine-protein kinase) activates ZRANB1 [PhosphoSite, SIGNOR, iPTMnet; PMID 29748601]
- CSNK1A1 (Casein kinase I isoform alpha) activates ZRANB1 [PhosphoSite, REACH, SIGNOR, Sparser; PMID 30686098]
- AR (Androgen receptor) regulates transcription of ZRANB1 [HTRIdb; PMID 20610535]
- E2F4 (Transcription factor E2F4) regulates transcription of ZRANB1 [HTRIdb; PMID 17531812]
- Phosphorylation at Thr35 by CSNK1A1 [PhosphoSite, REACH, SIGNOR, Sparser; PMID 30686098]
- Phosphorylation at Ser78 by AKT1 [PhosphoSite, SIGNOR; PMID 29748601]
- Phosphorylation at Thr117 by AKT1 [PhosphoSite, SIGNOR; PMID 29748601]
- Phosphorylation at Ser209 by CSNK1A1 [PhosphoSite, REACH, SIGNOR, Sparser; PMID 30686098]
- Binding partners, no direction known: METAP1 [HuRI, IntAct; PMID 32296183]; PBLD [HINT, HuRI, IntAct; PMID 33961781, 28514442, 32296183]; TRAF6 [HINT, HPRD, HuRI, IntAct, SPIKE; PMID 11463333, 20622874, 32296183, 17145710]; UBC [HINT, Lit-BM-17; PMID 18281465, 19373254, 20622874, 22157957, 23827681, 25527291, 25752573, 25752577, 28190767, 35915203]

Intercellular roles and location: intracellular